Candidate Homo sapiens genes, from OCR of the figure and alias matching: RAB5A, UCN2, PSD4

Caption: Protein transport into the secondary chloroplast of Euglena. Nuclear encoded chloroplast pre-proteins (blue strip) are synthesised into the lumen of the endoplasmic reticulum (ER) where the signal peptide (SP) is cleaved. Pre-proteins with transit peptides (TP) are subsequently transferred to the outermost chloroplast membrane through the Golgi body via vesicles. GOSR and RAB5 GTPase are proposed to mediate the fusion of the vesicle to the outermost membrane. After transport of proteins into the stroma, where the TP is removed, the mature protein can enter the thylakoid lumen via SEC, TAT, or Alb3/SRP pathway. This scheme only considers proteins possessing Class I and II targeting signals, as the transport of those with unclassified signals is not known [].
Paper: Euglena Central Metabolic Pathways and Their Subcellular Locations. Sahutchai Inwongwan, et al. Metabolites. 2019 Jun;9(6):115. PMC6630311, Figure 1
Pathway figure: Protein transport into the secondary chloroplast of Euglena
